MRE11 liberates cGAS from nucleosome sequestration during tumorigenesis.
Source: Biofactoid, through Pathway Commons. Organism: Homo sapiens.
Pathway Commons derived these pairs by rule from the database's reactions. Any PMIDs belong to those reactions, and may not test the pair.

Network:
CGAS controls expression of ZBP1.
Found in complexes with one another: MRE11, NBN, RAD50 [PMID 8756642, 9590181, 9651580, 9705271, 10346816, 10426999 and 25 more].

Genes (5): CGAS, MRE11, NBN, RAD50, ZBP1